trans-1,2-dihydro-1,2-naphthalenediol
Homo sapiens, Comparative Toxicogenomics Database, MeSH C507866

Interactions in context:
- CYP1A1 protein results in increased abundance of trans-1,2-dihydro-1,2-naphthalenediol (PMID 16243959)
- CYP1A2 protein results in increased abundance of trans-1,2-dihydro-1,2-naphthalenediol (PMID 16243959)
- CYP1B1 protein results in increased abundance of trans-1,2-dihydro-1,2-naphthalenediol (PMID 16243959)
- CYP2A6 protein results in increased abundance of trans-1,2-dihydro-1,2-naphthalenediol (PMID 16243959)
- CYP2B6 protein results in increased abundance of trans-1,2-dihydro-1,2-naphthalenediol (PMID 16243959)
- CYP2C19 protein results in increased abundance of trans-1,2-dihydro-1,2-naphthalenediol (PMID 16243959)
- CYP2C8 protein results in increased abundance of trans-1,2-dihydro-1,2-naphthalenediol (PMID 16243959)
- CYP2C9 protein results in increased abundance of trans-1,2-dihydro-1,2-naphthalenediol (PMID 16243959)
- CYP2D6 protein results in increased abundance of trans-1,2-dihydro-1,2-naphthalenediol (PMID 16243959)
- CYP2E1 protein results in increased abundance of trans-1,2-dihydro-1,2-naphthalenediol (PMID 16243959)
- CYP3A4 protein results in increased abundance of trans-1,2-dihydro-1,2-naphthalenediol (PMID 16243959)
